Pathway: dimethylallyl diphosphate biosynthesis
Organism: Homo sapiens (Human)

Class: Isoprenoid biosynthesis

Sub-pathway: dimethylallyl diphosphate from isopentenyl diphosphate
Step 1 of 1: Isopentenyl-diphosphate Delta-isomerase 1, gene IDI1, UniProt Q13907, EC 5.3.3.2
  isopentenyl diphosphate = dimethylallyl diphosphate [RHEA:23284] PMID:8806705
  Cofactors: Mg(2+)
  Location: Peroxisome
  Evidence for the pathway: experimental (PMID:8806705)
Step 1 of 1: Isopentenyl-diphosphate delta-isomerase 2, gene IDI2, UniProt Q9BXS1, EC 5.3.3.2
  isopentenyl diphosphate = dimethylallyl diphosphate [RHEA:23284] PMID:17202134
  Cofactors: Mg(2+)
  Location: Peroxisome
  Function: Catalyzes the 1,3-allylic rearrangement of the homoallylic substrate isopentenyl (IPP) to its highly electrophilic allylic isomer, dimethylallyl diphosphate (DMAPP).
  Evidence for the pathway: experimental (PMID:17202134)
